# tRNA(cytosine8) deaminase
EC 3.5.4.35
Class: Hydrolases > Acting on carbon-nitrogen bonds, other than peptide bonds > In cyclic amidines
Systematic name: tRNA(cytosine8) aminohydrolase
Also called: CDAT8

Reaction
- cytosine8 in tRNA + H2O = uracil8 in tRNA + NH3

Reactions in KEGG
- tRNA cytosine + H2O <=> tRNA uridine + Ammonia (R10232)

Substrates
- cytosine8 in tRNA; H2O

Products
- uracil8 in tRNA; NH3

Comment
- The enzyme from Methanopyrus kandleri specifically catalyses the deamination of cytosine at position 8 of tRNA in 30 different tRNAs. This cytosine-to-uracil editing guarantees the proper folding and functionality of the tRNAs.

Orthologs
- tRNA(cytosine8) deaminase (cdat8, K16930)

History
- EC 3.5.4.35 created 2013

References
- Randau L et al. A cytidine deaminase edits C to U in transfer RNAs in Archaea. Science 324:657-9 (2009) PMID:19407206
